Pathway figure: Essential factors for IBD pathogenesis involves Rho signal pathway
Paper: Role of Rho kinase signal pathway in inflammatory bowel disease. Yuan Huang, et al. Int J Clin Exp Med. 2015;8(3):3089-3097. PMC4443031, F3

Caption: Essential factors for IBD pathogenesis involves Rho signal pathway. Disruptions of the intestinal barrier result in luminal content exposure to mucosal immune cells and activate abnormal immune response, which cause pro-inflammatory cytokines increase. Simultaneously, it can damage the structure of TJ via Rho signal pathway that induced chronic inflammation.
